Pathway figure: Activation of the components of the TGFB/Smad canonical signaling pathway initiates the fibrosis process by inducing transcription of the downstream fibrotic genes
Paper: Phytochemical Compounds as Promising Therapeutics for Intestinal Fibrosis in Inflammatory Bowel Disease: A Critical Review. Aya A. Touny, et al. Nutrients. 2024 Nov;16(21). PMC11547603, F1
Candidate Homo sapiens genes, from OCR of the figure and alias matching: TGFBR2, TGFBR1, SMAD3

Caption: Activation of the components of the TGFβ/Smad canonical signaling pathway initiates the fibrosis process by inducing transcription of the downstream fibrotic genes. Abbreviations: α-SMA—alpha-smooth muscle actin, TIMP—tissue inhibitors metalloproteinases, N-Cad—Neural cadherin
